Functional roles, each with the reactions it catalyses.

Guanosine-3',5'-bis(diphosphate) 3'-pyrophosphohydrolase (EC 3.1.7.2)
  H2O + Guanosine 3',5'-bis(diphosphate) => PPi + GDP + H+ (rxn00242)
GTP pyrophosphokinase (EC 2.7.6.5), (p)ppGpp synthetase I
  ATP + GTP <=> AMP + Guanosine 5'-triphosphate,3'-diphosphate (rxn00303)
GTP pyrophosphokinase (EC 2.7.6.5), (p)ppGpp synthetase II
  ATP + GTP <=> AMP + Guanosine 5'-triphosphate,3'-diphosphate (rxn00303)
Holo-[acyl-carrier protein] synthase (EC 2.7.8.7)
  CoA + apo-ACP <=> Adenosine 3-5-bisphosphate + ACP (rxn06023)
Ribonuclease III (EC 3.1.26.3)
  (nothing) <=> RNA transcription (rxn13784)

The SEED subsystem above is CBSS-176299.4.peg.1292.
Class: Clustering-based subsystems > Probably GTP or GMP signaling related